Left side:
- sn-glycerol 3-phosphocholine [choline alfoscerate]: CHEBI:16870; formula C8H20NO6P, charge 0; SMILES C[N+](C)(C)CCOP(=O)([O-])OC[C@H](O)CO
- an acyl-CoA [acyl-CoA(4−)]: CHEBI:58342; formula C22H31N7O17P3SR, charge -4; SMILES [1*]C(=O)SCCNC(=O)CCNC(=O)[C@H](O)C(C)(C)COP(=O)([O-])OP(=O)([O-])OC[C@H]1O[C@@H](n2cnc3c(N)ncnc32)[C@H](O)[C@@H]1OP(=O)([O-])[O-]
Right side:
- a 2-acyl-sn-glycero-3-phosphocholine [2-acyl-sn-glycero-3-phosphocholine]: CHEBI:57875; formula C9H19NO7PR, charge 0; SMILES [1*]C(=O)O[C@H](CO)COP(=O)([O-])OCC[N+](C)(C)C
- CoA [coenzyme A(4−)]: CHEBI:57287; formula C21H32N7O16P3S, charge -4; SMILES CC(C)(COP(=O)([O-])OP(=O)([O-])OC[C@H]1O[C@@H](n2cnc3c(N)ncnc32)[C@H](O)[C@@H]1OP(=O)([O-])[O-])[C@@H](O)C(=O)NCCC(=O)NCCS
Reaction SMILES (left to right): C[N+](C)(C)CCOP(=O)([O-])OC[C@H](O)CO.[1*]C(=O)SCCNC(=O)CCNC(=O)[C@H](O)C(C)(C)COP(=O)([O-])OP(=O)([O-])OC[C@H]1O[C@@H](N2C=NC3=C2N=CN=C3N)[C@H](O)[C@@H]1OP(=O)([O-])[O-]>>[1*]C(=O)O[C@H](CO)COP(=O)([O-])OCC[N+](C)(C)C.CC(C)(COP(=O)([O-])OP(=O)([O-])OC[C@H]1O[C@@H](N2C=NC3=C2N=CN=C3N)[C@H](O)[C@@H]1OP(=O)([O-])[O-])[C@@H](O)C(=O)NCCC(=O)NCCS
Status: preliminary, chemically balanced.

These participants make up RHEA:78103: sn-glycerol 3-phosphocholine + an acyl-CoA = a 2-acyl-sn-glycero-3-phosphocholine + CoA
Specific form of: sn-glycerol 3-phosphocholine + an acyl-CoA = a monoacyl-sn-glycero-3-phosphocholine + CoA (RHEA:58460)
